Dpys (MGI:MGI:1928679)
GO-CAM causal activity model. Organism: Mus musculus.

Annotated activities:
- Dpys has dihydropyrimidinase activity [author statement supported by traceable reference: PMID 10956643]